# Robustine
KEGG compound C10736
Also called: Furo(2,3-b)quinolin-8-ol, 4-methoxy-

Properties:
- Formula: C12H9NO3
- Exact mass: 215.0582
- Mol weight: 215.20

Classification:
- Phytochemical compounds > Alkaloids > Alkaloids derived from tryptophan and anthranilic acid > Quinoline alkaloids

Cross-references:
- CAS: 2255-50-7
- PubChem: 12919
- ChEBI: 8883
- KNApSAcK: C00002195
- J-GLOBAL: J13.271C
